Compound: Sugar phosphate
KEGG compound C00934

[Reactions]
- Sugar phosphate + H2O <=> Sugar + Orthophosphate (R00804, EC 3.1.3.23)
- Protein N(pi)-phospho-L-histidine + Sugar <=> Protein histidine + Sugar phosphate (R03076)

[Comment]
- Generic compound in reaction hierarchy

[Cross-references]
- PubChem: 4186
- ChEBI: 33447
